An enzyme class
Reactions measured:
- H2O + (R)-3-((R)-3-Hydroxybutanoyloxy)butanoate <-> 2 (R)-3-Hydroxybutanoate
- H2O + Poly[(R)-3-hydroxybutanoate]n <-> Poly[(R)-3-hydroxybutanoate]n-x + Poly[(R)-3-hydroxybutanoate]x

EC 3.1.1.22, hydroxybutyrate-dimer hydrolase (SABIO-RK enzyme)
Other names: (R)-3-((R)-3-hydroxybutanoyloxy)butanoate hydroxybutanoylhydrolase; D-(-)-3-hydroxybutyrate-dimer hydrolase
Class: Hydrolases > Acting on ester bonds > Carboxylic ester hydrolases